References for The Protein Nanopore (ProNP) Family (TC 1.D.51)

Asandei A., Chinappi M., Kang HK., Seo CH., Mereuta L., Park Y. and Luchian T. (2015). Acidity-Mediated, Electrostatic Tuning of Asymmetrically Charged Peptides Interactions with Protein Nanopores. ACS Appl Mater Interfaces. 7(30):16706-14.
Ayub, M. and H. Bayley. (2016). Engineered transmembrane pores. Curr Opin Chem Biol 34: 117-126. [Epub: Ahead of Print]
Berhanu, S., S. Majumder, T. Müntener, J. Whitehouse, C. Berner, A.K. Bera, A. Kang, B. Liang, G.N. Khan, B. Sankaran, L.K. Tamm, D.J. Brockwell, S. Hiller, S.E. Radford, D. Baker, and A.A. Vorobieva. (2023). Sculpting conducting nanopore size and shape through protein design. bioRxiv.
Borsley, S. and S.L. Cockroft. (2017). In Situ Synthetic Functionalization of a Transmembrane Protein Nanopore. ACS Nano. [Epub: Ahead of Print]
Charan, H., J. Kinzel, U. Glebe, D. Anand, T.M. Garakani, L. Zhu, M. Bocola, U. Schwaneberg, and A. Böker. (2016). Grafting PNIPAAm from β-barrel shaped transmembrane nanopores. Biomaterials 107: 115-123.
Larimi, M.G., J.H. Ha, S.N. Loh, and L. Movileanu. (2021). Insertion state of modular protein nanopores into a membrane. Biochim. Biophys. Acta. Biomembr 1863: 183570. [Epub: Ahead of Print]
Lee, Y., S. Chong, C. Lee, J. Kim, and S.Q. Choi. (2024). Structural Determinants of Chirally Selective Transport of Amino Acids through the α-Hemolysin Protein Nanopores of Free-Standing Planar Lipid Membranes. Nano Lett 24: 681-687.
Schwieters, M.S., M. Mathieu-Gaedke, M. Westphal, R. Dalpke, M. Dirksen, D. Qi, M. Grull, T. Bick, S. Taßler, D.F. Sauer, M. Bonn, P. Wendler, T. Hellweg, A. Beyer, A. Gölzhäuser, U. Schwaneberg, U. Glebe, and A. Böker. (2021). Protein Nanopore Membranes Prepared by a Simple Langmuir-Schaefer Approach. Small e2102975. [Epub: Ahead of Print]
Sugawara, M. (2017). Transmembrane Signaling with Lipid-bilayer Assemblies as a Platform for Channel-based Biosensing. Chem Rec. [Epub: Ahead of Print]
Sun, J., A.K. Thakur, and L. Movileanu. (2020). Protein Ligand-Induced Amplification in the 1/ Noise of a Protein-Selective Nanopore. Langmuir 36: 15247-15257.
Wloka, C., N.L. Mutter, M. Soskine, and G. Maglia. (2016). Alpha-Helical Fragaceatoxin C Nanopore Engineered for Double-Stranded and Single-Stranded Nucleic Acid Analysis. Angew Chem Int Ed Engl 55: 12494-12498.
Zhang, M., C. Chen, Y. Zhang, and J. Geng. (2022). Biological nanopores for sensing applications. Proteins. [Epub: Ahead of Print]